# SSB (small RNA binding exonuclease protection factor La)

Organism: Homo sapiens
Source: TRRUST v2
Content: regulatory links found by sentence-based text mining and checked by hand

Activated targets (1):
- LAMB1 (laminin subunit beta 1): PMID 21896617

Repressed targets (1):
- HAP1 (huntingtin associated protein 1): PMID 11781104

Targets, direction not stated (1):
- XIAP (X-linked inhibitor of apoptosis): PMID 10848591
